Organism: Polynucleobacter asymbioticus (strain DSM 18221 / CIP 109841 / QLW-P1DMWA-1) (Polynucleobacter necessarius subsp. asymbioticus)

Sub-pathway: L-homocysteine from S-adenosyl-L-homocysteine
Step 1 of 1: Adenosylhomocysteinase, gene ahcY (Pnuc_2002), UniProt A4T0E9, EC 3.13.2.1
  S-adenosyl-L-homocysteine + H2O = L-homocysteine + adenosine [RHEA:21708]
  Cofactors: NAD(+)
  Location: Cytoplasm
  Evidence for the pathway: by sequence model

Pathway: L-homocysteine biosynthesis (amino-acid biosynthesis) in Polynucleobacter asymbioticus (strain DSM 18221 / CIP 109841 / QLW-P1DMWA-1) (Polynucleobacter necessarius subsp. asymbioticus).
